cell surface
Organism: Homo sapiens
Source: Ramilowski location, location

Members (22):
- B4GALT1, BACE1, BACE2, CALR, CLEC2D, CTSG, EPPIN, HMMR, HNRNPU, LDLR, LPAR1, LPAR2, LRPAP1, MMP16, PCSK9, PPFIA2, PSEN1, RALA, SCUBE3, SRPX, TNS1, TPO